Reaction: H+ + NADPH + O2 + 2-Pyrrole carboxaldehyde <-> Unknown + H2O + NADP+ (SABIO-RK)

Pseudomonas fluorescens: 4-hydroxyacetophenone monooxygenase (EC 1.14.13.84), hapE (Q93TJ5). Source: Substrate specificity and enantioselectivity of 4-hydroxyacetophenone monooxygenase (PMID 12514023).
  - 2-Pyrrole carboxaldehyde + O2 + H+ + NADPH => NADP+ + Unknown + H2O; cofactor FAD; rate law Michaelis-Menten; recombinant; pH 7.5, 30 °C; kcat 8.6 ± 0.2 s^-1, concentration(NADPH) 0.00025 M, Km(2-Pyrrole carboxaldehyde) 0.00041 ± 3e-05 M, concentration(2-Pyrrole carboxaldehyde) 0 to 0.0041 M, kcat/Km(2-Pyrrole carboxaldehyde) 2.1e+04 M^-1 s^-1